Organism: Arabidopsis thaliana
Assembly: Heterotetramer

Components:
1. myo-inositol hexakisphosphate (CHEBI:17401), 1 copy
2. zinc(2+) (CHEBI:29105), 3 copies
3. TIR1 (Protein TRANSPORT INHIBITOR RESPONSE 1, UniProt Q570C0), 1 copy
4. SKP1B (SKP1-like protein 1B, UniProt Q9FHW7), 1 copy
5. RBX1B (RING-box protein 1b, UniProt Q9M2B0), 1 copy
6. CUL2 (Cullin-2, UniProt Q9SRZ0), 1 copy

Ligands: indole-3-acetic acid (IAA) (CHEBI:16411)
EC: 2.3.2.27
Evidence: biological system reconstruction evidence based on inference from background scientific knowledge used in manual assertion (ECO:0005547)
References: PMID 17410169, PMID 21554755

Complex: SCF(TIR1) ubiquitin ligase complex, variant CUL2-RBX1B-SKP1B
Complex Portal accession: CPX-1579
Also called: CRL1 complex; Cullin-RING Ligase 1 complex; Cullin-RING ubiquitin Ligase 1 complex; Cullin-Really Interesting New Gene E3 Ligase 1; Cullin-RING E3 ubiquitin ligase 1; SCF-TIR1 ubiquitin-ligase complex

SCF-TIR1 is a member of the SCF (Skp1-Cullin-F-box) E3 ubiquitin ligase family, which catalyse the last step of ubiquitination cascade, promoting transfer of ubiquitin from an E2 enzyme to form a covalent bond with a substrate lysine. It perceives auxin signal and degrades Aux/IAA transcription repressors.

Properties: CUL2 is elongated and functions as a scaffold in the complex. SKP1B binds to the N-terminal region of CUL2 and acts as an adapter recruiting the F-box protein TIR1 which binds to indole-3-acetic acid (IAA) and the substrate, Aux/IAA transcription repressors. RBX1B binds to the C-terminal cullin-homology domain of CUL2 and recruits E2 enzyme. The leucine-rich repeat domain of TIR1 contains an inositol hexakisphosphate co-factor and recognizes auxin and the Aux/IAA polypeptide substrate through a single surface pocket. Anchored to the base of the TIR1 pocket, auxin binds to a partially promiscuous site. Docked on top of auxin, the Aux/IAA substrate peptide occupies the rest of the TIR1 pocket and completely encloses the hormone-binding site. By filling in a hydrophobic cavity at the protein interface, auxin enhances the TIR1-substrate interactions by acting as a molecular glue.

Gene Ontology: response to auxin (GO:0009733); SCF ubiquitin ligase complex (GO:0019005); auxin-activated signaling pathway (GO:0009734)